Drug: Mavodelpar (USAN/INN)
KEGG drug D12644

## Properties
- Formula: C31H30FNO5
- Exact mass: 515.2108
- Mol weight: 515.57

## Efficacy
- Peroxisome proliferator-activated receptor (PPAR) delta agonist

## Targets
- NR1C3 (PPARG)

## Pathways of the targets
- PPAR signaling pathway (hsa03320)

## Classification
- Target-based classification of drugs > Nuclear receptors > Thyroid hormone like receptors > Peroxisome proliferator-activated receptor (PPAR) > NR1C3 (PPARG)

## Comment
- Treatment of fatty acid oxidation disorders
- Chemical structure group: DG03272

## Cross-references
- CAS: 942594-93-6
- PubChem: 497621057
